# NEUROD2 (neuronal differentiation 2)

Organism: Homo sapiens
Source: CollecTRI2
Regulator class: DNA-binding transcription factor
Content: signed links from curated resources and from text mining of abstracts (ExTRI2); counts in brackets are statements of an increase or a decrease

Activated targets (12):
- BDNF (brain derived neurotrophic factor): ExTRI2 (2 up, 0 down); PMID 11356028
- DPYSL3 (dihydropyrimidinase like 3): ExTRI2; PMID 16203979
- FABP7 (fatty acid binding protein 7): ExTRI2 (2 up, 0 down); PMID 16083855
- ID1 (inhibitor of DNA binding 1): ExTRI2 (2 up, 0 down); PMID 16083855
- INS (insulin): GEREDB; PMID 10640683
- ITPR1 (inositol 1,4,5-trisphosphate receptor type 1): ExTRI2, GEREDB (3 up, 0 down); PMID 10098882, 10871374
- ITPR3 (inositol 1,4,5-trisphosphate receptor type 3): GOA; PMID 10098882
- NHLH1 (nescient helix-loop-helix 1): ExTRI2; PMID 22310718
- SCRT1 (scratch family transcriptional repressor 1): ExTRI2, GEREDB (2 up, 0 down); PMID 11687288
- SNAP25 (synaptosome associated protein 25): ExTRI2; PMID 22197973
- TRH (thyrotropin releasing hormone): ExTRI2; PMID 16705180
- ZEB1 (zinc finger E-box binding homeobox 1): ExTRI2, GEREDB (2 up, 0 down); PMID 20346398

Repressed targets (3):
- RELN (reelin): ExTRI2; PMID 31873146
- REST (RE1 silencing transcription factor): NTNU Curated; PMID 20346398
- STIM1 (stromal interaction molecule 1): ExTRI2; PMID 28303257

Targets with no sign in the literature, given a positive sign by the database's default rules (11):
- NHLH2 (nescient helix-loop-helix 2): ExTRI2; PMID 22310718
- GAL (galanin and GMAP prepropeptide): GEREDB; PMID 18721803
- CDKN2A (cyclin dependent kinase inhibitor 2A): HTRI; PMID 19340300
- DLG4 (discs large MAGUK scaffold protein 4): ExTRI2; PMID 22369234
- GRIA1 (glutamate ionotropic receptor AMPA type subunit 1): ExTRI2; PMID 33613259
- GRP (gastrin releasing peptide): ExTRI2; PMID 27146976
- GRB7 (growth factor receptor bound protein 7): ExTRI2; PMID 12888924
- PPP1R1B (protein phosphatase 1 regulatory inhibitor subunit 1B): ExTRI2; PMID 12888924
- PDYN (prodynorphin): GEREDB; PMID 18721803
- CPLX2 (complexin 2): ExTRI2; PMID 19900895
- PKN1 (protein kinase N1): ExTRI2; PMID 10640683
